EC 2.3.1.161: lovastatin nonaketide synthase (BRENDA)
Reaction: 9 malonyl-CoA + 11 NADPH + 10 H+ + S-adenosyl-L-methionine + holo-[lovastatin nonaketide synthase] = dihydromonacolin L-[lovastatin nonaketide synthase] + 9 CoA + 9 CO2 + 11 NADP+ + S-adenosyl-L-homocysteine + 6 H2O
Class: Transferases > Acyltransferases > Transferring groups other than aminoacyl groups
Synonyms: LNKS, lovastatin nonaketide synthase, LovB, synthase, lovastatin nonaketide
KEGG pathways: Biosynthesis of secondary metabolites
MetaCyc pathways: lovastatin biosynthesis

Protein:
- Aspergillus terreus [Auclair 2000, Hendrickson 1999, Hutchinson 2000, Kennedy 1999, Sorensen 2003, Lee 2009, Ma 2009]
- lovB (Q9Y8A5); Aspergillus terreus [Ma 2007, Burr 2007, Xu 2013, Cacho 2015]

Reaction and mechanism:
- 9 malonyl-CoA + 11 NADPH + 10 H+ + S-adenosyl-L-methionine + holo-[lovastatin nonaketide synthase] = dihydromonacolin L-[lovastatin nonaketide synthase] + 9 CoA + 9 CO2 + 11 NADP+ + S-adenosyl-L-homocysteine + 6 H2O (reaction mechanism); Aspergillus terreus [Kennedy 1999]

Natural substrates and products:
- the methyltransferase domain displays methylation activity toward different beta-ketoacyl groups, it is exceptionally selective toward its naturally programmed beta-keto-dienyltetraketide substrate with respect to both chain length and functionalization. The ketoreductase domain displays broader substrate specificity toward different beta-ketoacyl groups; Aspergillus terreus [Cacho 2015]
- (4E,6E)-2-methyl-3-oxoocta-4,6-dienoyl-S-ACP + NADPH + H+ -> (4E,6E)-2-methyl-3-hydroxyocta-4,6-dienoyl-S-ACP + NADP+ (reaction of ketoreductase subunit, natural substrate. ACP = acyl-carrier protein); Aspergillus terreus [Cacho 2015]
- (4E,6E)-3-oxoocta-4,6-dienoyl-S-ACP + S-adenosyl-L-methionine -> (4E,6E)-2-methyl-3-oxoocta-4,6-dienoyl-S-ACP + S-adenosyl-L-homocysteine (reaction of methyltransferase subunit, natural substrate. ACP = acyl-carrier protein); Aspergillus terreus [Cacho 2015]
- 2-methyl-3-oxohexanoyl-N-acetylcysteamine + NADPH + H+ -> 3-hydroxy-2-methylhexanoyl-N-acetylcysteamine + NADP+ (reaction of ketoreductase subunit, natural substrate); Aspergillus terreus [Cacho 2015]
- 3-oxohexanoyl-N-acetylcysteamine + NADPH + H+ -> 3-hydroxyhexanoyl-N-acetylcysteamine + NADP+ (reaction of ketoreductase subunit, natural substrate); Aspergillus terreus [Cacho 2015]
- acetyl-CoA + 8 malonyl-CoA + 11 NADPH + S-adenosyl-L-methionine + 11 H+ -> dihydromonacolin L + 9 CoA + 8 CO2 + 11 NADP+ + S-adenosyl-L-homocysteine + 6 H2O (reaction mechanism); Aspergillus terreus [Auclair 2000]
- acetyl-CoA + 8 malonyl-CoA + 11 NADPH + S-adenosyl-L-methionine + 11 H+ -> dihydromonacolin L + 9 CoA + 8 CO2 + 11 NADP+ + S-adenosyl-L-homocysteine + 6 H2O (reaction mechanism, enzyme interacts with LovC to catalyze 35 separate reactions in the biosynthesis of dihydrononacolin); Aspergillus terreus [Hutchinson 2000]
- acetyl-CoA + 8 malonyl-CoA + 11 NADPH + S-adenosyl-L-methionine + 11 H+ -> dihydromonacolin L + 9 CoA + 8 CO2 + 11 NADP+ + S-adenosyl-L-homocysteine + 6 H2O (reaction mechanism, interaction with LovC); Aspergillus terreus [Kennedy 1999]
- acetyl-CoA + malonyl-CoA + NADPH + H+ + S-adenosyl-L-methionine -> ? (in the absence of the accessory protein LovC, LovB forms conjugated pyrones as truncated polyketide synthase products); Aspergillus terreus [Burr 2007]
- acetyl-CoA + malonyl-CoA + NADPH + H+ + S-adenosyl-L-methionine -> dihydromonacolin L + CoA + CO2 + NADP+ + S-adenosyl-L-homocysteine + H2O; Aspergillus terreus [Ma 2007]
- acetyl-CoA + malonyl-CoA + NADPH + H+ + S-adenosyl-L-methionine -> dihydromonacolin L + CoA + CO2 + NADP+ + S-adenosyl-L-homocysteine + H2O (in the presence of the accessory protein LovC); Aspergillus terreus [Burr 2007]

Substrates and products:
- (4E,6E)-3-oxoocta-4,6-dienoyl-N-acetylcysteamine + S-adenosyl-L-methionine -> (4E,6E)-2-methyl-3-oxoocta-4,6-dienoyl-N-acetylcysteamine + S-adenosyl-L-homocysteine (reaction of methyltransferase subunit, natural substrate analogue. ACP = acyl-carrier protein); Aspergillus terreus [Cacho 2015]
- 3-oxooctanoyl-N-acetylcysteamine + S-adenosyl-L-methionine -> 2-methyl-3-oxooctanoyl-N-acetylcysteamine + S-adenosyl-L-homocysteine (reaction of methyltransferase subunit, artificial substrate. 0.3% of the activity with (4E,6E)-3-oxoocta-4,6-dienoyl-N-acetylcysteamine); Aspergillus terreus [Cacho 2015]
- acetyl-CoA + 8 malonyl-CoA + 11 NADPH + S-adenosyl-L-methionine + 11 H+ -> dihydromonacolin L + 9 CoA + 8 CO2 + 11 NADP+ + S-adenosyl-L-homocysteine + 6 H2O (enzyme also displays Diels-Alderase activity in vitro); Aspergillus terreus [Auclair 2000, Hutchinson 2000]
- acetyl-CoA + 8 malonyl-CoA + 11 NADPH + S-adenosyl-L-methionine + 11 H+ -> dihydromonacolin L + 9 CoA + 8 CO2 + 11 NADP+ + S-adenosyl-L-homocysteine + 6 H2O (enzyme contains six active sites: ketosynthase, acyltransferase, dehydratase, enoyl reductase, ketoreductase and acyl carrier protein); Aspergillus terreus [Hutchinson 2000, Kennedy 1999]
- acetyl-CoA + 8 malonyl-CoA + 11 NADPH + S-adenosyl-L-methionine + 11 H+ => dihydromonacolin L + 9 CoA + 8 CO2 + 11 NADP+ + S-adenosyl-L-homocysteine + 6 H2O (accessory protein LovC is needed: Loading of the megasynthase by malonyl-CoA is presumably followed by decarboxylation to yield the acetyl starter unit. Each round of Claisen condensation is catalyzed by the KS domain, whereas the growing polyketide is tethered to the phosphopantetheinyl arm of the ACP. After each condensation, the polyketide is subjected to a different combination of tailoring, which can include alpha-methylation by the MT domain, beta-ketoreduction by the KR domain, beta-dehydration by the DH domain, and alpha-beta-enoylreduction by the dissociated LovC. The different tailoring permutations after each round of chain extension yield a triene-containing hexaketide thioester that can undergo a stereospecific Diels-Alder cyclization to yield the decalin portion. After formation of the nonaketide, the chain is released to yield the ring-open form. In the absence of LovC, methylated hexa- and heptaketide pyrones are the primary products.); Aspergillus terreus [Ma 2009]
- acetyl-CoA + malonyl-CoA + NADPH + H+ + S-adenosyl-L-methionine -> 4-hydroxy-6-[(1E,3E,5E)-1-methylhepta-1,3,5-trien-1-yl]-2H-pyran-2-one + 4-hydroxy-6-[(1E,3E,5E,7E)-3-methylnona-1,3,5,7-tetraen-1-yl]-2H-pyran-2-one + CoA + CO2 + NADP+ + S-adenosyl-L-homocysteine + H2O (product: in absence of accessory protein LovC, formation of truncated pyrones 4-hydroxy-6-[(1E,3E,5E)-1-methylhepta-1,3,5-trien-1-yl]-2H-pyran-2-one + 4-hydroxy-6-[(1E,3E,5E,7E)-3-methylnona-1,3,5,7-tetraen-1-yl]-2H-pyran-2-one. Chemical synthesis of these truncated pyrones for analysis of enzyme reaction); Aspergillus terreus [Burr 2007]
- acetyl-CoA + malonyl-CoA + NADPH + H+ + S-adenosyl-L-methionine -> dihydromonacolin L + CoA + CO2 + NADP+ + S-adenosyl-L-homocysteine + H2O (product: in presence of accessory protein LovC, formation of dihydrononacolin C); Aspergillus terreus [Burr 2007]
- acetyl-CoA + malonyl-CoA + NADPH + H+ + S-adenosyl-L-methionine -> dihydromonacolin L + CoA + CO2 + NADP+ + S-adenosyl-L-homocysteine + H2O (reaction catalyzed by Lov B + Loc C. Mutant disruoted at the lovC gene lacks the ability to produce dihydrononacolin L); Aspergillus terreus [Sorensen 2003]

Cofactors:
- enzyme utilizes an oxidized quinone as cofactor; Aspergillus terreus [Cacho 2015]
- NADPH; Aspergillus terreus [Burr 2007, Ma 2009]
- S-adenosyl-L-methionine; Aspergillus terreus [Ma 2009]

Metals and ions:
- Mg2+; Aspergillus terreus [Burr 2007]

KM:
- in absence of accessory protein LovC, enzyme forms truncated pyrones 4-hydroxy-6-[(1E,3E,5E)-1-methylhepta-1,3,5-trien-1-yl]-2H-pyran-2-one + 4-hydroxy-6-[(1E,3E,5E,7E)-3-methylnona-1,3,5,7-tetraen-1-yl]-2H-pyran-2-one. Chemical synthesis of these truncated pyrones for analysis of enzyme reaction; Aspergillus terreus [Burr 2007]
- 0.17 mM for (4E,6E)-3-oxoocta-4,6-dienoyl-N-acetylcysteamine (pH not specified in the publication, temperature not specified in the publication); Aspergillus terreus [Cacho 2015]
- 0.5 mM for malonyl-CoA; Aspergillus terreus [Auclair 2000]
- 2 mM for 3-oxohexanoyl-N-acetylcysteamine (pH not specified in the publication, temperature not specified in the publication); Aspergillus terreus [Cacho 2015]
- 5.2 mM for 3-oxooctanoyl-N-acetylcysteamine (pH not specified in the publication, temperature not specified in the publication); Aspergillus terreus [Cacho 2015]

kcat:
- 0.085 s-1 for 2-methyl-3-oxohexanoyl-N-acetylcysteamine (pH not specified in the publication, temperature not specified in the publication); Aspergillus terreus [Cacho 2015]
- 0.32 s-1 for 3-oxooctanoyl-N-acetylcysteamine (pH not specified in the publication, temperature not specified in the publication); Aspergillus terreus [Cacho 2015]
- 0.57 s-1 for 3-oxohexanoyl-N-acetylcysteamine (pH not specified in the publication, temperature not specified in the publication); Aspergillus terreus [Cacho 2015]
- 3.25 s-1 for (4E,6E)-3-oxoocta-4,6-dienoyl-N-acetylcysteamine (pH not specified in the publication, temperature not specified in the publication); Aspergillus terreus [Cacho 2015]

kcat/KM:
- 0.06 mM-1 s-1 for 3-oxooctanoyl-N-acetylcysteamine (pH not specified in the publication, temperature not specified in the publication); Aspergillus terreus [Cacho 2015]
- 0.31 mM-1 s-1 for 3-oxohexanoyl-N-acetylcysteamine (pH not specified in the publication, temperature not specified in the publication); Aspergillus terreus [Cacho 2015]
- 18.93 mM-1 s-1 for (4E,6E)-3-oxoocta-4,6-dienoyl-N-acetylcysteamine (pH not specified in the publication, temperature not specified in the publication); Aspergillus terreus [Cacho 2015]

Specific activity:
- 0.0109 µmol/min/mg; Aspergillus terreus [Auclair 2000]

Function:
- physiological function (release of reaction product from enzyme LovB is mediated by multifunctional esterase LovG. LovG is also involved in the clearance of aberrant intermediates from LovB); Aspergillus terreus [Xu 2013]

Variants:
- expression of minimal polyketide synthase domains of subunit LovB as standalone proteins. The didomain proteins ketosynthase-malonyl-coenzyme A:acyl carrier protein acyltransferase KS-MAT can transfer the acyl group to both the cognate LovB acyl carrier protein and heterologous acyl carrier proteins from bacterial type I and type II polyketide synthases. It transfers malonyl and acetyl groups with kcat/Km values of 0.62 per min and 0.032 per min, resp; Aspergillus terreus [Ma 2007]
- S208A (LovB MAT mutant); Aspergillus terreus [Ma 2007]
- S209A (LovB MAT mutant); Aspergillus terreus [Ma 2007]
- S656A (LovB KS-MAT mutant, MAT domain inactivated); Aspergillus terreus [Ma 2007]
- S656A (inactivation of malonyl-coenzyme A:acyl carrier protein acyltransferase domain in ketosynthase-malonyl-coenzyme A:acyl carrier protein acyltransferase for assay of ketosynthase activity. Ketosynthase displays no activity towards acetyl groups but recognizes malonyl groups in the absence of cerulenin); Aspergillus terreus [Ma 2007]

Molecular weight:
- 103000 Da (LovB KS-MAT, determined by SDS-PAGE); Aspergillus terreus [Ma 2007]
- 11000 Da (LovB ACP, determined by SDS-PAGE); Aspergillus terreus [Ma 2007]
- 335000 Da (LovB); Aspergillus terreus [Ma 2007]
- 335000 Da (SDS-PAGE); Aspergillus terreus [Auclair 2000]
- 335000 Da (calculated from amino acid sequence); Aspergillus terreus [Hutchinson 2000]
- 52000 Da (LovB MAT, determined by SDS-PAGE); Aspergillus terreus [Ma 2007]
- 66000 Da (LovB ACP-CON, determined by SDS-PAGE); Aspergillus terreus [Ma 2007]

Stability:
- inactivated by heating; Aspergillus terreus [Auclair 2000]

Cloning:
- expressed in Saccharomyces cerevisiae; Aspergillus terreus [Lee 2009, Ma 2009]
- lovB and lovC protein; Aspergillus terreus [Auclair 2000]
- minimal polyketide synthase domains of subunit LovB as standalone proteins; Aspergillus terreus [Ma 2007]
- the entire lovB gene is inserted into pET21a+ to create pSMa33, the LovB KS-MAT didomain, MAT, ACP, ACP-CON and CON are each amplified from pSMa33 and cloned into pET28a+; Aspergillus terreus [Ma 2007]
- wild type and different lov mutants; Aspergillus terreus [Hutchinson 2000]

Purification:
- homogeneitiy; Aspergillus terreus [Auclair 2000]
- mutant BX102; Aspergillus terreus [Hendrickson 1999]
- the single domains are purified using Ni-nitrilotriacetic agarose resin and anion-exchange chromatography; Aspergillus terreus [Ma 2007]

Application:
- medicine (antihypercholesterolemic activity); Aspergillus terreus [Kennedy 1999]
- medicine (lovastatin is a fungal polyketide metabolite produced by Aspergillus terreus that has been used as a drug to lower cholesterol levels); Aspergillus terreus [Burr 2007]
- medicine (production of cholesterol lowering drugs); Aspergillus terreus [Auclair 2000]

Names used:
- LNKS; Aspergillus terreus [Burr 2007, Lee 2009]
- lovastatin nonaketide synthase; Aspergillus terreus [Ma 2007, Burr 2007, Lee 2009, Ma 2009]
- LovB; Aspergillus terreus [Ma 2007, Burr 2007, Ma 2009, Xu 2013]

Organism:
- mutant BX102 and other mutants; Aspergillus terreus [Hendrickson 1999]

References:
[Auclair 2000] Auclair, K.; Sutherland, A.; Kennedy, J.; Witter, D.J.; Van den Heever, J.P.; Hutchinson, C.R.; Vederas, J.C. Lovastatin nonaketide synthase catalyzes an intramolecular Diels-Alder reaction of a substrate analogue (2000), J. Am. Chem. Soc., 122, 11519-11520.
[Hendrickson 1999] Hendrickson, L.; Davis, C.R.; Roach, C.; Nguyen, D.K.; Aldrich, T.; McAda, P.C.; Reeves, C.D. Lovastatin biosynthesis in Aspergillus terreus: characterization of blocked mutants, enzyme activities and a multifunctional polyketide synthase gene (1999), Chem. Biol., 6, 429-439.
[Hutchinson 2000] Hutchinson, C.R.; Kennedy, J.; Park, C.; Kendrew, S.; Auclair, K.; Vederas, J. Aspects of the biosynthesis of non-aromatic fungal polyketides by iterative polyketide synthases (2000), Antonie van Leeuwenhoek, 78, 287-295.
[Kennedy 1999] Kennedy, J.; Auclair, K.; Kendrew, S.G.; Park, C.; Vederas, J.C.; Hutchinson, C.R. Modulation of polyketide synthase activity by accessory proteins during lovastatin biosynthesis (1999), Science, 284, 1368-1372.
[Sorensen 2003] Sorensen, J.L.; Auclair, K.; Kennedy, J.; Hutchinson, C.R.; Vederas, J.C. Transformations of cyclic nonaketides by Aspergillus terreus mutants blocked for lovastatin biosynthesis at the lovA and lovC genes (2003), Org. Biomol. Chem., 1, 50-59.
[Ma 2007] Ma, S.M.; Tang, Y. Biochemical characterization of the minimal polyketide synthase domains in the lovastatin nonaketide synthase LovB (2007), FEBS J., 274, 2854-2864.
[Burr 2007] Burr, D.A.; Chen, X.B.; Vederas, J.C. Syntheses of conjugated pyrones for the enzymatic assay of lovastatin nonaketide synthase, an iterative polyketide synthase (2007), Org. Lett., 9, 161-164.
[Lee 2009] Lee, K.K.; Da Silva, N.A.; Kealey, J.T. Determination of the extent of phosphopantetheinylation of polyketide synthases expressed in Escherichia coli and Saccharomyces cerevisiae (2009), Anal. Biochem., 394, 75-80.
[Ma 2009] Ma, S.M.; Li, J.W.; Choi, J.W.; Zhou, H.; Lee, K.K.; Moorthie, V.A.; Xie, X.; Kealey, J.T.; Da Silva, N.A.; Vederas, J.C.; Tang, Y. Complete reconstitution of a highly reducing iterative polyketide synthase (2009), Science, 326, 589-592.
[Xu 2013] Xu, W.; Chooi, Y.; Choi, J.; Li, S.; Vederas, J.; Da Silva, N.; Tang, Y. LovG: The thioesterase required for dihydromonacolin L release and lovastatin nonaketide synthase turnover in lovastatin biosynthesis (2013), Angew. Chem. Int. Ed. Engl., 52, 6472-6475.
[Cacho 2015] Cacho, R.A.; Thuss, J.; Xu, W.; Sanichar, R.; Gao, Z.; Nguyen, A.; Vederas, J.C.; Tang, Y. Understanding programming of fungal iterative polyketide synthases: the biochemical basis for regioselectivity by the methyltransferase domain in the lovastatin megasynthase (2015), J. Am. Chem. Soc., 137, 15688-15691.